Ptbp1 (MGI:MGI:97791)
Organism: Mus musculus
Type: Gene Ontology causal activity model

Annotated activities:
- Ptbp1 acts causally upstream of or within negative regulation of mRNA splicing, via spliceosome [mutant phenotype: PMID 23636947]
- Ptbp1 acts causally upstream of or within positive regulation of transcription by RNA polymerase II (input Sox2) [genetic interaction: PMID 24530304]
- Ptbp1 acts causally upstream of or within positive regulation of transcription by RNA polymerase II (input Nanog) [genetic interaction: PMID 24530304]
- Ptbp1 acts causally upstream of or within positive regulation of transcription by RNA polymerase II (input Fgf4) [genetic interaction: PMID 24530304]
- Ptbp1 has protein binding; input Raver2 [physical interaction: PMID 16051233]
Other statements:
- Ptbp1 (located in nucleus) [direct assay: PMID 10716735]